L-threonine biosynthesis in Cronobacter sakazakii (strain ATCC BAA-894) (Enterobacter sakazakii)

Class: Amino-acid biosynthesis

Sub-pathway: L-threonine from L-aspartate
Step 4 of 5: Homoserine kinase, gene thrB (ESA_03334), UniProt A7MIJ7, EC 2.7.1.39
  L-homoserine + ATP = O-phospho-L-homoserine + ADP + H(+) [RHEA:13985]
  Location: Cytoplasm
  Evidence for the pathway: by sequence model
